detoxification of reactive carbonyls in chloroplasts (MetaCyc pathway; reactions matched in BKMS-react)

- alcohol dehydrogenase (NADP+) (EC 1.1.1.2) [Homo sapiens AKR1A1, AKR7A3; Mus musculus Akr1a1; Saccharomyces cerevisiae S288C ADH6, ADH7, YPR1; Escherichia coli K-12 ahr, dkgA, dkgB, gpr, yahK, yeaE, yqhD]; aldose reductase (EC 1.1.1.21) [Homo sapiens AKR1B1; Mus musculus Akr1b7, Akr1b8, Akr1b1; Saccharomyces cerevisiae S288C GRE3]; allyl-alcohol dehydrogenase (EC 1.1.1.54) [Homo sapiens AKR1A1, AKR1B10, AKR1B15, AKR1B1; Mus musculus Akr1a1, Akr1b1; Saccharomyces cerevisiae S288C ADH1]; alcohol dehydrogenase [NAD(P)+] (EC 1.1.1.71) [Homo sapiens CBR1; Mus musculus Cbr1]: allyl alcohol + NADP+ = acrolein + NADPH + H+
   note: natural substrates
   ids: KEGG R03572; MetaCyc ALLYL-ALCOHOL-DEHYDROGENASE-RXN; SABIO-RK 3355; BRENDA BR29318
- alcohol dehydrogenase (EC 1.1.1.1) [Homo sapiens ADH1A, ADH1B, ADH1C, ADH6, ADH7, ADH5; Mus musculus Adh1, Adh7, Adh5; Saccharomyces cerevisiae S288C ADH1, ADH2, ADH3, ADH4, ADH5, SFA1; Escherichia coli K-12 yiaY, adhE, adhP, eutG, frmA; Arabidopsis thaliana ADH1, At1g22430, At1g22440, At1g32780, At1g64710, At4g22110, At5g24760, At5g42250, ADH2]; geraniol dehydrogenase (NADP+) (EC 1.1.1.183); alcohol dehydrogenase (NADP+) (EC 1.1.1.2) [Homo sapiens AKR1A1, AKR7A3; Mus musculus Akr1a1; Saccharomyces cerevisiae S288C ADH6, ADH7, YPR1; Escherichia coli K-12 ahr, dkgA, dkgB, gpr, yahK, yeaE, yqhD]; dihydroflavonol 4-reductase (EC 1.1.1.219) [Arabidopsis thaliana DFRA]; 3-methylbutanal reductase (EC 1.1.1.265) [Saccharomyces cerevisiae S288C GRE2]; alcohol dehydrogenase [NAD(P)+] (EC 1.1.1.71) [Homo sapiens CBR1; Mus musculus Cbr1]: trans-2-hexenol + NADP+ = trans-2-hexenal + NADPH
   note: natural substrates
   ids: MetaCyc RXN-12299; SABIO-RK 10103; BRENDA BS165075
-  (EC 1.1.1); geraniol dehydrogenase (NADP+) (EC 1.1.1.183); alcohol dehydrogenase [NAD(P)+] (EC 1.1.1.71) [Homo sapiens CBR1; Mus musculus Cbr1]: cis-hex-3-en-1-ol + NADP+ = cis-hex-3-en-1-al + NADPH
   note: natural substrates
   ids: MetaCyc RXN-12300; BRENDA BS188567
- no enzyme assigned;  (EC 1.1.1); alcohol dehydrogenase [NAD(P)+] (EC 1.1.1.71) [Homo sapiens CBR1; Mus musculus Cbr1]; glycerol dehydrogenase (NADP+) (EC 1.1.1.72): trans-2-pentenol + NADP+ = trans-2-pentenal + NADPH
   note: natural substrates
   ids: MetaCyc RXN-12297; SABIO-RK 15384; BRENDA BS188578
-  (EC 1.1.1); alcohol dehydrogenase (EC 1.1.1.1) [Homo sapiens ADH1A, ADH1B, ADH1C, ADH6, ADH7, ADH5; Mus musculus Adh1, Adh7, Adh5; Saccharomyces cerevisiae S288C ADH1, ADH2, ADH3, ADH4, ADH5, SFA1; Escherichia coli K-12 yiaY, adhE, adhP, eutG, frmA; Arabidopsis thaliana ADH1, At1g22430, At1g22440, At1g32780, At1g64710, At4g22110, At5g24760, At5g42250, ADH2]; sepiapterin reductase (L-erythro-7,8-dihydrobiopterin forming) (EC 1.1.1.153) [Homo sapiens SPR; Mus musculus Spr]; alcohol dehydrogenase (NADP+) (EC 1.1.1.2) [Homo sapiens AKR1A1, AKR7A3; Mus musculus Akr1a1; Saccharomyces cerevisiae S288C ADH6, ADH7, YPR1; Escherichia coli K-12 ahr, dkgA, dkgB, gpr, yahK, yeaE, yqhD]; aldose reductase (EC 1.1.1.21) [Homo sapiens AKR1B1; Mus musculus Akr1b7, Akr1b8, Akr1b1; Saccharomyces cerevisiae S288C GRE3]; glycerol dehydrogenase (NADP+) (EC 1.1.1.72); trans-1,2-dihydrobenzene-1,2-diol dehydrogenase (EC 1.3.1.20) [Homo sapiens AKR1C1, AKR1C2, DHDH; Mus musculus Dhdh]: methylglyoxal + NADPH = 1-hydroxyacetone + NADP+
   note: natural substrates
   ids: KEGG R02528; MetaCyc RXN0-4281; SABIO-RK 2450; BRENDA BS188596
-  (EC 1.3.1); 2-hexadecenal reductase (EC 1.3.1.27); 13,14-dehydro-15-oxoprostaglandin 13-reductase (EC 1.3.1.48) [Homo sapiens PTGR1, PTGR2, PTGR3; Mus musculus Ptgr1, Ptgr2, Ptgr3]; 2-alkenal reductase [NAD(P)+] (EC 1.3.1.74) [Homo sapiens PTGR1; Mus musculus Ptgr1; Arabidopsis thaliana AER, P2]; NADPH:quinone reductase (EC 1.6.5.5) [Homo sapiens TP53I3, CRYZ, VAT1L, VAT1; Mus musculus Cryz, Vat1l, Vat1; Saccharomyces cerevisiae S288C ZTA1; Escherichia coli K-12 qorA]; NADPH dehydrogenase (EC 1.6.99.1) [Homo sapiens PYROXD1; Mus musculus Pyroxd1; Saccharomyces cerevisiae S288C OYE2, OYE3; Bacillus subtilis subsp. subtilis str. 168 namA]; no enzyme assigned: 1,2-propenal + NADPH = propanal + NADP+
   note: natural substrates
   ids: MetaCyc RXN-12281; SABIO-RK 15377; BRENDA BS258386
-  (EC 1.3.1); 2-hexadecenal reductase (EC 1.3.1.27); 2-enoate reductase (EC 1.3.1.31); 13,14-dehydro-15-oxoprostaglandin 13-reductase (EC 1.3.1.48) [Homo sapiens PTGR1, PTGR2, PTGR3; Mus musculus Ptgr1, Ptgr2, Ptgr3]; 2-alkenal reductase [NAD(P)+] (EC 1.3.1.74) [Homo sapiens PTGR1; Mus musculus Ptgr1; Arabidopsis thaliana AER, P2]; NADPH:quinone reductase (EC 1.6.5.5) [Homo sapiens TP53I3, CRYZ, VAT1L, VAT1; Mus musculus Cryz, Vat1l, Vat1; Saccharomyces cerevisiae S288C ZTA1; Escherichia coli K-12 qorA]; no enzyme assigned: trans-methylvinylketone + NADPH = butane-2-one + NADP+
   note: natural substrates
   ids: MetaCyc RXN-12293; SABIO-RK 15379; BRENDA BS258583
- no enzyme assigned;  (EC 1.3.1); 13,14-dehydro-15-oxoprostaglandin 13-reductase (EC 1.3.1.48) [Homo sapiens PTGR1, PTGR2, PTGR3; Mus musculus Ptgr1, Ptgr2, Ptgr3]; 2-alkenal reductase [NAD(P)+] (EC 1.3.1.74) [Homo sapiens PTGR1; Mus musculus Ptgr1; Arabidopsis thaliana AER, P2]: ethylvinylketone + NADPH = pentane-3-one + NADP+
   note: natural substrates
   ids: MetaCyc RXN-12295; SABIO-RK 15380; BRENDA BS258606
-  (EC 1.3.1); 2-alkenal reductase [NAD(P)+] (EC 1.3.1.74) [Homo sapiens PTGR1; Mus musculus Ptgr1; Arabidopsis thaliana AER, P2]; no enzyme assigned: 4-hexen-3-one + NADPH = hexan-3-one + NADP+
   note: natural substrates
   ids: MetaCyc RXN-12296; SABIO-RK 15382; BRENDA BS425642
-  (EC 1.3.1): (Z)-but-2-enal + NADPH + H+ = 1-butanal + NADP+
   note: natural substrates
   ids: MetaCyc RXN-12292
Gene names in square brackets are Swiss-Prot proteins with that EC number.